MNXR133469: aldose reductase

Reaction: H(+) + aldehydo-L-idose + NADPH = L-iditol + NADP(+)
Mass and charge balanced.
Compounds:
- H(+) (MNXM1; mnx:PROTON), H, charge 1, SMILES [H+]
- aldehydo-L-idose (MNXM729811; chebi:151298), C6H12O6, charge 0, SMILES O=C[C@H](O)[C@@H](O)[C@H](O)[C@@H](O)CO
- NADPH (MNXM738702; chebi:57783), C21H26N7O17P3, charge -4, SMILES NC(=O)C1=CN([C@@H]2O[C@H](COP(=O)([O-])OP(=O)([O-])OC[C@H]3O[C@@H](N4C=NC5=C4N=CN=C5N)[C@H](OP(=O)([O-])[O-])[C@@H]3O)[C@@H](O)[C@H]2O)C=CC1
- L-iditol (MNXM3633; chebi:18202), C6H14O6, charge 0, SMILES OC[C@H](O)[C@@H](O)[C@H](O)[C@@H](O)CO
- NADP(+) (MNXM5; chebi:58349), C21H25N7O17P3, charge -3, SMILES NC(=O)C1=CC=C[N+]([C@@H]2O[C@H](COP(=O)([O-])OP(=O)([O-])OC[C@H]3O[C@@H](N4C=NC5=C4N=CN=C5N)[C@H](OP(=O)([O-])[O-])[C@@H]3O)[C@@H](O)[C@H]2O)=C1
EC numbers: 1.1.1.21 (aldose reductase)

The same reaction in each source database:
- SABIO-RK 7780: H+ + NADPH + L-Idose = NADP+ + L-Iditol
